Curated chemical-gene interactions, Comparative Toxicogenomics Database
Organism: Mus musculus

Effects on cell and tissue processes:
- the compound results in decreased regulation of blood pressure, in Cardiovascular System (PMID 18339647)

Compound: 3-(4-Amino-5-cyclopropylpyrimidine-2-yl)-1-(2-fluorobenzyl)-1H-pyrazolo(3,4-b)pyridine (MeSH C423582)
